Pathway figure: Schematic representation of MAPK and Hippo signalling pathway regulation
Paper: MicroRNA expression profiling in male and female familial breast cancer. R Pinto, et al. Br J Cancer. 2014 Dec 9;111(12):2361-2368. PMC4264445, F5

Caption: Schematic representation of MAPK and Hippo signalling pathway regulation. A schematic representation of the possible regulation of MAPK and Hippo signalling pathways due to RASSF1A/NORE1A inactivation by miR-152 and miR-497 in fFBC (F) and fMBC (M).
